A biochemical reaction

## Equation
S-Adenosyl-L-methionine + 6-Hydroxytryprostatin B <=> S-Adenosyl-L-homocysteine + Tryprostatin A

## Compounds
- S-Adenosyl-L-methionine (C00019, C15H22N6O5S)
- S-Adenosyl-L-homocysteine (C00021, C14H20N6O5S)
- 6-Hydroxytryprostatin B (C20513, C21H25N3O3)
- Tryprostatin A (C20607, C22H27N3O3)

## Substrate-product pairs
- S-Adenosyl-L-methionine / S-Adenosyl-L-homocysteine (RC00003)
- 6-Hydroxytryprostatin B / Tryprostatin A (RC00392)

## Pathways
- Staurosporine biosynthesis (map00404)
- Metabolic pathways (map01100)
- Biosynthesis of secondary metabolites (map01110)

## Modules
- Fumitremorgin alkaloid biosynthesis, tryptophan + proline => fumitremorgin C/A (M00786)

Name of this reaction: S-adenosyl-L-methionine:6-hydroxytryprostatin B O-methyltransferase
KEGG reaction R10588

## Enzymes
- 6-hydroxytryprostatin B O-methyltransferase (EC 2.1.1.293)

## Orthologs
- 6-hydroxytryprostatin B O-methyltransferase (FTMD, K18280)

## Cross-references
- RHEA: 37906
